Target: serine/threonine kinase 32B
Class: enzyme
Family: YANK family
Genes: human STK32B; mouse Stk32b; rat Stk32b

Ligands:
compound 74 [PMID: 24793884] (inhibitor, inhibition; human; PMID 24793884)